(2S,3R)-2-[(2-aminophenyl)amino]-3-carboxy-3-oxopropanoate (cpd35614) in ModelSEED biochemistry

formula C10H8N2O5, charge -2, mass 236.184; SMILES Nc1ccccc1N[C@H](C(=O)[O-])C(=O)C(=O)[O-]; InChIKey BXFXMCOBZOIJKC-ZETCQYMHSA-L

MetaCyc CPD-18545

Formed in:
- NAD + (2S,3R)-2-[(2-aminophenyl)amino]-3-carboxy-3-hydroxypropanoate <=> NADH + H+ + (2S,3R)-2-[(2-aminophenyl)amino]-3-carboxy-3-oxopropanoate (rxn46154)
Consumed in:
- H+ + (2S,3R)-2-[(2-aminophenyl)amino]-3-carboxy-3-oxopropanoate => CO2 + 3-[(2-aminophenyl)amino]-2-oxopropanoate (rxn41207)